Left side:
- L-valyl-tRNA(Val): GENERIC:9708; reactive part 3'-(L-valyl)adenylyl group (CHEBI:78537)
- acetyl-CoA [acetyl-CoA(4−)]: CHEBI:57288; formula C23H34N7O17P3S, charge -4; SMILES CC(=O)SCCNC(=O)CCNC(=O)[C@H](O)C(C)(C)COP(=O)([O-])OP(=O)([O-])OC[C@H]1O[C@@H](n2cnc3c(N)ncnc32)[C@H](O)[C@@H]1OP(=O)([O-])[O-]
Right side:
- N-acetyl-L-valyl-tRNA(Val): GENERIC:19781; reactive part 3'-N-acetyl-L-valyladenylyl residue (CHEBI:232038)
- CoA [coenzyme A(4−)]: CHEBI:57287; formula C21H32N7O16P3S, charge -4; SMILES CC(C)(COP(=O)([O-])OP(=O)([O-])OC[C@H]1O[C@@H](n2cnc3c(N)ncnc32)[C@H](O)[C@@H]1OP(=O)([O-])[O-])[C@@H](O)C(=O)NCCC(=O)NCCS
- H(+) [hydron]: CHEBI:15378; formula H, charge 1; SMILES [H+]
Reaction SMILES (left to right): *P(=O)([O-])OC[C@H]1O[C@@H](N2C=NC3=C(N)N=CN=C32)[C@H](O)[C@@H]1OC(=O)[C@@H]([NH3+])C(C)C.CC(=O)SCCNC(=O)CCNC(=O)[C@H](O)C(C)(C)COP(=O)([O-])OP(=O)([O-])OC[C@H]1O[C@@H](N2C=NC3=C2N=CN=C3N)[C@H](O)[C@@H]1OP(=O)([O-])[O-]>>*P(=O)([O-])OC[C@H]1O[C@@H](N2C=NC3=C(N)N=CN=C32)[C@H](O)[C@@H]1OC(=O)[C@@H](NC(C)=O)C(C)C.CC(C)(COP(=O)([O-])OP(=O)([O-])OC[C@H]1O[C@@H](N2C=NC3=C2N=CN=C3N)[C@H](O)[C@@H]1OP(=O)([O-])[O-])[C@@H](O)C(=O)NCCC(=O)NCCS.[H+]
Status: approved, chemically balanced.

Literature: PMID:29777131, PMID:32501503

These participants make up RHEA:81987: L-valyl-tRNA(Val) + acetyl-CoA = N-acetyl-L-valyl-tRNA(Val) + CoA + H(+)
Specific form of: L-alpha-aminoacyl-tRNA + acetyl-CoA = N-acetyl-L-alpha-aminoacyl-tRNA + CoA + H(+) (RHEA:82059)
